p-nitrophenol glucuronide
Rattus norvegicus, Comparative Toxicogenomics Database, MeSH C049288

Interactions in context:
- UGT2B15 protein results in increased abundance of p-nitrophenol glucuronide (PMID 7574722)
